Automatic matches of the figure's words to Homo sapiens gene names (unchecked): GABRA4, GABRQ, ABAT, ALDH9A1, SLC32A1, GPHN, GABARAP, DNM1, UBQLN1, NSF

Caption: Canonical pathway (Modified from IPA) for GABA Receptor Signaling [−log(P-value) = 5.07; Z-score = NaN].
Paper: Influence of prenatal transportation stress-induced differential DNA methylation on the physiological control of behavior and stress response in suckling Brahman bull calves. Brittni P Littlejohn, et al. J Anim Sci. 2020 Jan;98(1):skz368. PMC6986441, F5
Pathway figure: Canonical pathway (Modified from IPA) for GABA Receptor Signaling [−log(P-value) = 5.07; Z-score = NaN]
